CDP-D-arabitol biosynthesis

Organisms with evidence: Streptococcus pneumoniae
Source: MetaCyc
The source copy stores no step order; order and directions below are inferred from shared metabolites.

Identifier: PWY-6998
Synonyms: CDP-D-arabinitol biosynthesis
Pathway class: CDP-sugar Biosynthesis
Expected taxonomic range: Bacteria

Steps:
1. D-xylulose 5-phosphate + CTP + H+ => CDP-D-xylulose + diphosphate (EC 2.7.7.-; RXN-13104)
   enzyme: D-xylulose-5-phosphate cytidylyltransferase [Streptococcus pneumoniae], encoded by abp1 (Q4K1B3); activated by Mg2+, Zn2+, Ni2+, Mn2+, Co2+, Fe3+, Fe2+; inhibited by EDTA, Cu2+
2. CDP-D-xylulose + NAD(P)H + H+ => CDP-D-arabinitol + NAD(P)+ (RXN-13105)
   enzyme: CDP-D-xylulose reductase [Streptococcus pneumoniae], encoded by abp2 (Q4K1B2)

Genes (2): abp1, abp2
